Reaction: cathinone (MNXM3559) = L-phenylalanine (MNXM741664)
Not balanced or not checked.
Compounds:
- cathinone (MNXM3559; chebi:4110), C9H11NO, charge 0, SMILES C[C@H](N)C(=O)C1=CC=CC=C1
- L-phenylalanine (MNXM741664; chebi:58095), C9H11NO2, charge 0, SMILES [NH3+][C@@H](CC1=CC=CC=C1)C(=O)[O-]

The same reaction in each source database:
- KEGG: L-Phenylalanine <=> Cathinone
- ModelSEED: L-Phenylalanine = Cathinone

Names: R08463

Source identifiers: KEGG R08463, ModelSEED rxn12108
MetaNetX MNXR112008
